# α-propyldopacetamide
Type: synthetic organic

Targets:
- L-Tryptophan hydroxylase 1 [TPH1] (inhibitor, inhibition, selective; human)
- L-Tryptophan hydroxylase 2 [TPH2] (inhibitor, inhibition, selective; human)
- L-Tyrosine hydroxylase [TH] (inhibitor, inhibition, selective; human)